MNXR132846: chitinase

Reaction: Glycolchitin (MNXM167857) + H2O (WATER) = aldehydo-N-acetyl-D-glucosamine (MNXM728393)
Not balanced or not checked.
Compounds:
- Glycolchitin (MNXM167857; sabiorkM:18821)
- H2O (WATER; mnx:WATER), H2O, charge 0, SMILES [H]O[H]
- aldehydo-N-acetyl-D-glucosamine (MNXM728393; chebi:17411), C8H15NO6, charge 0, SMILES CC(=O)N[C@@H](C=O)[C@@H](O)[C@H](O)[C@H](O)CO
EC numbers: 3.2.1.14 (chitinase)

The same reaction in each source database:
- SABIO-RK 6647: H2O + Glycolchitin = N-Acetyl-D-glucosamine
